Curated chemical-gene interactions, Comparative Toxicogenomics Database (part 14 of 15)
Organism: Homo sapiens

- [the compound results in increased abundance of [Particulate Matter co-treated with Polycyclic Aromatic Hydrocarbons]] which results in increased expression of TACSTD2 mRNA (PMID 29432896)
- [the compound results in increased abundance of [Particulate Matter co-treated with Polycyclic Aromatic Hydrocarbons]] which results in decreased expression of TAF15 mRNA (PMID 29432896)
- [[the compound co-treated with 1-Butanol] results in increased abundance of [Particulate Matter co-treated with Polycyclic Aromatic Hydrocarbons]] which results in increased expression of TAGLN mRNA (PMID 29432896)
- [[the compound co-treated with Ethanol] results in increased abundance of [Particulate Matter co-treated with Polycyclic Aromatic Hydrocarbons]] which results in increased expression of TAGLN mRNA (PMID 29432896)
- [[the compound co-treated with isobutyl alcohol] results in increased abundance of [Particulate Matter co-treated with Polycyclic Aromatic Hydrocarbons]] which results in increased expression of TAGLN mRNA (PMID 29432896)
- [the compound results in increased abundance of [Particulate Matter co-treated with Polycyclic Aromatic Hydrocarbons]] which results in increased expression of TAGLN mRNA (PMID 29432896)
- [[the compound co-treated with 1-Butanol] results in increased abundance of [Particulate Matter co-treated with Polycyclic Aromatic Hydrocarbons]] which results in increased expression of TAGLN2 mRNA (PMID 29432896)
- [[the compound co-treated with isobutyl alcohol] results in increased abundance of [Particulate Matter co-treated with Polycyclic Aromatic Hydrocarbons]] which results in decreased expression of TAMM41 mRNA (PMID 29432896)
- [the compound results in increased abundance of [Particulate Matter co-treated with Polycyclic Aromatic Hydrocarbons]] which results in increased expression of TANC2 mRNA (PMID 29432896)
- [[the compound co-treated with 1-Butanol] results in increased abundance of [Particulate Matter co-treated with Polycyclic Aromatic Hydrocarbons]] which results in increased expression of TAPBP mRNA (PMID 29432896)
- [the compound results in increased abundance of [Particulate Matter co-treated with Polycyclic Aromatic Hydrocarbons]] which results in increased expression of TAPBP mRNA (PMID 29432896)
- [the compound results in increased abundance of [Particulate Matter co-treated with Polycyclic Aromatic Hydrocarbons]] which results in increased expression of TBC1D2 mRNA (PMID 29432896)
- [[the compound co-treated with 1-Butanol] results in increased abundance of [Particulate Matter co-treated with Polycyclic Aromatic Hydrocarbons]] which results in decreased expression of TBC1D31 mRNA (PMID 29432896)
- [[the compound co-treated with Ethanol] results in increased abundance of [Particulate Matter co-treated with Polycyclic Aromatic Hydrocarbons]] which results in decreased expression of TBC1D31 mRNA (PMID 29432896)
- [[the compound co-treated with isobutyl alcohol] results in increased abundance of [Particulate Matter co-treated with Polycyclic Aromatic Hydrocarbons]] which results in decreased expression of TBC1D31 mRNA (PMID 29432896)
- [the compound results in increased abundance of [Particulate Matter co-treated with Polycyclic Aromatic Hydrocarbons]] which results in decreased expression of TBC1D31 mRNA (PMID 29432896)
- [[the compound co-treated with 1-Butanol] results in increased abundance of [Particulate Matter co-treated with Polycyclic Aromatic Hydrocarbons]] which results in decreased expression of TBC1D32 mRNA (PMID 29432896)
- [[the compound co-treated with isobutyl alcohol] results in increased abundance of [Particulate Matter co-treated with Polycyclic Aromatic Hydrocarbons]] which results in decreased expression of TBC1D32 mRNA (PMID 29432896)
- [the compound results in increased abundance of [Particulate Matter co-treated with Polycyclic Aromatic Hydrocarbons]] which results in decreased expression of TBC1D32 mRNA (PMID 29432896)
- [the compound results in increased abundance of [Particulate Matter co-treated with Polycyclic Aromatic Hydrocarbons]] which results in increased expression of TCAF1 mRNA (PMID 29432896)
- [the compound results in increased abundance of [Particulate Matter co-treated with Polycyclic Aromatic Hydrocarbons]] which results in decreased expression of TCAF2 mRNA (PMID 29432896)
- [[the compound co-treated with isobutyl alcohol] results in increased abundance of [Particulate Matter co-treated with Polycyclic Aromatic Hydrocarbons]] which results in decreased expression of TCEA2 mRNA (PMID 29432896)
- [[the compound co-treated with isobutyl alcohol] results in increased abundance of [Particulate Matter co-treated with Polycyclic Aromatic Hydrocarbons]] which results in decreased expression of TCEAL3 mRNA (PMID 29432896)
- [[the compound co-treated with isobutyl alcohol] results in increased abundance of [Particulate Matter co-treated with Polycyclic Aromatic Hydrocarbons]] which results in decreased expression of TCEAL9 mRNA (PMID 29432896)
- [[the compound co-treated with isobutyl alcohol] results in increased abundance of [Particulate Matter co-treated with Polycyclic Aromatic Hydrocarbons]] which results in increased expression of TCERG1 mRNA (PMID 29432896)
- [[the compound co-treated with Ethanol] results in increased abundance of [Particulate Matter co-treated with Polycyclic Aromatic Hydrocarbons]] which results in increased expression of TCIRG1 mRNA (PMID 29432896)
- [the compound results in increased abundance of [Particulate Matter co-treated with Polycyclic Aromatic Hydrocarbons]] which results in increased expression of TDP1 mRNA (PMID 29432896)
- [[the compound co-treated with Ethanol] results in increased abundance of [Particulate Matter co-treated with Polycyclic Aromatic Hydrocarbons]] which results in decreased expression of TEAD2 mRNA (PMID 29432896)
- [[the compound co-treated with 1-Butanol] results in increased abundance of [Particulate Matter co-treated with Polycyclic Aromatic Hydrocarbons]] which results in increased expression of TERC mRNA (PMID 29432896)
- [[the compound co-treated with 1-Butanol] results in increased abundance of [Particulate Matter co-treated with Polycyclic Aromatic Hydrocarbons]] which results in increased expression of TFAP2A mRNA (PMID 29432896)
- [[the compound co-treated with 1-Butanol] results in increased abundance of [Particulate Matter co-treated with Polycyclic Aromatic Hydrocarbons]] which results in decreased expression of TFB1M mRNA (PMID 29432896)
- [[the compound co-treated with Ethanol] results in increased abundance of [Particulate Matter co-treated with Polycyclic Aromatic Hydrocarbons]] which results in decreased expression of TFB1M mRNA (PMID 29432896)
- [[the compound co-treated with isobutyl alcohol] results in increased abundance of [Particulate Matter co-treated with Polycyclic Aromatic Hydrocarbons]] which results in decreased expression of TFB1M mRNA (PMID 29432896)
- [[the compound co-treated with 1-Butanol] results in increased abundance of [Particulate Matter co-treated with Polycyclic Aromatic Hydrocarbons]] which results in decreased expression of TFPI mRNA (PMID 29432896)
- [[the compound co-treated with Ethanol] results in increased abundance of [Particulate Matter co-treated with Polycyclic Aromatic Hydrocarbons]] which results in decreased expression of TFPI mRNA (PMID 29432896)
- [[the compound co-treated with isobutyl alcohol] results in increased abundance of [Particulate Matter co-treated with Polycyclic Aromatic Hydrocarbons]] which results in decreased expression of TFPI mRNA (PMID 29432896)
- [the compound results in increased abundance of [Particulate Matter co-treated with Polycyclic Aromatic Hydrocarbons]] which results in decreased expression of TFPI mRNA (PMID 29432896)
- [[the compound co-treated with 1-Butanol] results in increased abundance of [Particulate Matter co-treated with Polycyclic Aromatic Hydrocarbons]] which results in increased expression of TGFA mRNA (PMID 29432896)
- [[the compound co-treated with Ethanol] results in increased abundance of [Particulate Matter co-treated with Polycyclic Aromatic Hydrocarbons]] which results in increased expression of TGFA mRNA (PMID 29432896)
- [[the compound co-treated with isobutyl alcohol] results in increased abundance of [Particulate Matter co-treated with Polycyclic Aromatic Hydrocarbons]] which results in increased expression of TGFA mRNA (PMID 29432896)
- [the compound results in increased abundance of [Particulate Matter co-treated with Polycyclic Aromatic Hydrocarbons]] which results in increased expression of TGFA mRNA (PMID 29432896)
- [[the compound co-treated with 1-Butanol] results in increased abundance of [Particulate Matter co-treated with Polycyclic Aromatic Hydrocarbons]] which results in decreased expression of TGFBR2 mRNA (PMID 29432896)
- [[the compound co-treated with Ethanol] results in increased abundance of [Particulate Matter co-treated with Polycyclic Aromatic Hydrocarbons]] which results in decreased expression of TGFBR2 mRNA (PMID 29432896)
- [[the compound co-treated with isobutyl alcohol] results in increased abundance of [Particulate Matter co-treated with Polycyclic Aromatic Hydrocarbons]] which results in decreased expression of TGFBR2 mRNA (PMID 29432896)
- [the compound results in increased abundance of [Particulate Matter co-treated with Polycyclic Aromatic Hydrocarbons]] which results in decreased expression of TGFBR2 mRNA (PMID 29432896)
- [[the compound co-treated with 1-Butanol] results in increased abundance of [Particulate Matter co-treated with Polycyclic Aromatic Hydrocarbons]] which results in decreased expression of TGFBR3 mRNA (PMID 29432896)
- [[the compound co-treated with Ethanol] results in increased abundance of [Particulate Matter co-treated with Polycyclic Aromatic Hydrocarbons]] which results in decreased expression of TGFBR3 mRNA (PMID 29432896)
- [the compound results in increased abundance of [Particulate Matter co-treated with Polycyclic Aromatic Hydrocarbons]] which results in decreased expression of TGFBR3 mRNA (PMID 29432896)
- [[the compound co-treated with 1-Butanol] results in increased abundance of [Particulate Matter co-treated with Polycyclic Aromatic Hydrocarbons]] which results in decreased expression of TGM2 mRNA (PMID 29432896)
- [[the compound co-treated with Ethanol] results in increased abundance of [Particulate Matter co-treated with Polycyclic Aromatic Hydrocarbons]] which results in decreased expression of TGM2 mRNA (PMID 29432896)
- [[the compound co-treated with isobutyl alcohol] results in increased abundance of [Particulate Matter co-treated with Polycyclic Aromatic Hydrocarbons]] which results in decreased expression of TGM2 mRNA (PMID 29432896)
- [the compound results in increased abundance of [Particulate Matter co-treated with Polycyclic Aromatic Hydrocarbons]] which results in decreased expression of TGM2 mRNA (PMID 29432896)
- [[the compound co-treated with Ethanol] results in increased abundance of [Particulate Matter co-treated with Polycyclic Aromatic Hydrocarbons]] which results in decreased expression of THAP11 mRNA (PMID 29432896)
- [[the compound co-treated with Ethanol] results in increased abundance of [Particulate Matter co-treated with Polycyclic Aromatic Hydrocarbons]] which results in decreased expression of THAP12 mRNA (PMID 29432896)
- [[the compound co-treated with 1-Butanol] results in increased abundance of [Particulate Matter co-treated with Polycyclic Aromatic Hydrocarbons]] which results in increased expression of THBD mRNA (PMID 29432896)
- [[the compound co-treated with isobutyl alcohol] results in increased abundance of [Particulate Matter co-treated with Polycyclic Aromatic Hydrocarbons]] which results in increased expression of THBD mRNA (PMID 29432896)
- [the compound results in increased abundance of [Particulate Matter co-treated with Polycyclic Aromatic Hydrocarbons]] which results in increased expression of THBD mRNA (PMID 29432896)
- [[the compound co-treated with Ethanol] results in increased abundance of [Particulate Matter co-treated with Polycyclic Aromatic Hydrocarbons]] which results in decreased expression of THOC7 mRNA (PMID 29432896)
- [[the compound co-treated with Ethanol] results in increased abundance of [Particulate Matter co-treated with Polycyclic Aromatic Hydrocarbons]] which results in increased expression of THOP1 mRNA (PMID 29432896)
- [[the compound co-treated with Ethanol] results in increased abundance of [Particulate Matter co-treated with Polycyclic Aromatic Hydrocarbons]] which results in decreased expression of TIA1 mRNA (PMID 29432896)
- [[the compound co-treated with 1-Butanol] results in increased abundance of [Particulate Matter co-treated with Polycyclic Aromatic Hydrocarbons]] which results in decreased expression of TIMM22 mRNA (PMID 29432896)
- [[the compound co-treated with isobutyl alcohol] results in increased abundance of [Particulate Matter co-treated with Polycyclic Aromatic Hydrocarbons]] which results in decreased expression of TIMM22 mRNA (PMID 29432896)
- [[the compound co-treated with isobutyl alcohol] results in increased abundance of [Particulate Matter co-treated with Polycyclic Aromatic Hydrocarbons]] which results in decreased expression of TIMM23 mRNA (PMID 29432896)
- [[the compound co-treated with 1-Butanol] results in increased abundance of [Particulate Matter co-treated with Polycyclic Aromatic Hydrocarbons]] which results in increased expression of TIMM44 mRNA (PMID 29432896)
- [[the compound co-treated with Ethanol] results in increased abundance of [Particulate Matter co-treated with Polycyclic Aromatic Hydrocarbons]] which results in increased expression of TIMM44 mRNA (PMID 29432896)
- [the compound results in increased abundance of [Particulate Matter co-treated with Polycyclic Aromatic Hydrocarbons]] which results in increased expression of TIMM44 mRNA (PMID 29432896)
- [[the compound co-treated with 1-Butanol] results in increased abundance of [Particulate Matter co-treated with Polycyclic Aromatic Hydrocarbons]] which results in increased expression of TINAGL1 mRNA (PMID 29432896)
- [[the compound co-treated with isobutyl alcohol] results in increased abundance of [Particulate Matter co-treated with Polycyclic Aromatic Hydrocarbons]] which results in decreased expression of TINF2 mRNA (PMID 29432896)
- [[the compound co-treated with 1-Butanol] results in increased abundance of [Particulate Matter co-treated with Polycyclic Aromatic Hydrocarbons]] which results in increased expression of TIPARP mRNA (PMID 29432896)
- [[the compound co-treated with Ethanol] results in increased abundance of [Particulate Matter co-treated with Polycyclic Aromatic Hydrocarbons]] which results in increased expression of TIPARP mRNA (PMID 29432896)
- [[the compound co-treated with isobutyl alcohol] results in increased abundance of [Particulate Matter co-treated with Polycyclic Aromatic Hydrocarbons]] which results in increased expression of TIPARP mRNA (PMID 29432896)
- [the compound results in increased abundance of [Particulate Matter co-treated with Polycyclic Aromatic Hydrocarbons]] which results in increased expression of TIPARP mRNA (PMID 29432896)
- [[the compound co-treated with 1-Butanol] results in increased abundance of [Particulate Matter co-treated with Polycyclic Aromatic Hydrocarbons]] which results in increased expression of TKT mRNA (PMID 29432896)
- [[the compound co-treated with 1-Butanol] results in increased abundance of [Particulate Matter co-treated with Polycyclic Aromatic Hydrocarbons]] which results in increased expression of TMC6 mRNA (PMID 29432896)
- [[the compound co-treated with 1-Butanol] results in increased abundance of [Particulate Matter co-treated with Polycyclic Aromatic Hydrocarbons]] which results in decreased expression of TMEM106A mRNA (PMID 29432896)
- [the compound results in increased abundance of [Particulate Matter co-treated with Polycyclic Aromatic Hydrocarbons]] which results in decreased expression of TMEM106A mRNA (PMID 29432896)
- [the compound results in increased abundance of [Particulate Matter co-treated with Polycyclic Aromatic Hydrocarbons]] which results in increased expression of TMEM106C mRNA (PMID 29432896)
- [[the compound co-treated with 1-Butanol] results in increased abundance of [Particulate Matter co-treated with Polycyclic Aromatic Hydrocarbons]] which results in decreased expression of TMEM126B mRNA (PMID 29432896)
- [[the compound co-treated with Ethanol] results in increased abundance of [Particulate Matter co-treated with Polycyclic Aromatic Hydrocarbons]] which results in decreased expression of TMEM126B mRNA (PMID 29432896)
- [[the compound co-treated with 1-Butanol] results in increased abundance of [Particulate Matter co-treated with Polycyclic Aromatic Hydrocarbons]] which results in increased expression of TMEM134 mRNA (PMID 29432896)
- [[the compound co-treated with Ethanol] results in increased abundance of [Particulate Matter co-treated with Polycyclic Aromatic Hydrocarbons]] which results in decreased expression of TMEM158 mRNA (PMID 29432896)
- [the compound results in increased abundance of [Particulate Matter co-treated with Polycyclic Aromatic Hydrocarbons]] which results in increased expression of TMEM17 mRNA (PMID 29432896)
- [[the compound co-treated with 1-Butanol] results in increased abundance of [Particulate Matter co-treated with Polycyclic Aromatic Hydrocarbons]] which results in decreased expression of TMEM191A mRNA (PMID 29432896)
- [[the compound co-treated with 1-Butanol] results in increased abundance of [Particulate Matter co-treated with Polycyclic Aromatic Hydrocarbons]] which results in decreased expression of TMEM205 mRNA (PMID 29432896)
- [[the compound co-treated with 1-Butanol] results in increased abundance of [Particulate Matter co-treated with Polycyclic Aromatic Hydrocarbons]] which results in decreased expression of TMEM256 mRNA (PMID 29432896)
- [[the compound co-treated with 1-Butanol] results in increased abundance of [Particulate Matter co-treated with Polycyclic Aromatic Hydrocarbons]] which results in increased expression of TMEM259 mRNA (PMID 29432896)
- [[the compound co-treated with Ethanol] results in increased abundance of [Particulate Matter co-treated with Polycyclic Aromatic Hydrocarbons]] which results in increased expression of TMEM259 mRNA (PMID 29432896)
- [the compound results in increased abundance of [Particulate Matter co-treated with Polycyclic Aromatic Hydrocarbons]] which results in increased expression of TMEM259 mRNA (PMID 29432896)
- [[the compound co-treated with isobutyl alcohol] results in increased abundance of [Particulate Matter co-treated with Polycyclic Aromatic Hydrocarbons]] which results in decreased expression of TMEM44 mRNA (PMID 29432896)
- [the compound results in increased abundance of [Particulate Matter co-treated with Polycyclic Aromatic Hydrocarbons]] which results in decreased expression of TMEM44 mRNA (PMID 29432896)
- [[the compound co-treated with 1-Butanol] results in increased abundance of [Particulate Matter co-treated with Polycyclic Aromatic Hydrocarbons]] which results in decreased expression of TMEM50B mRNA (PMID 29432896)
- [[the compound co-treated with isobutyl alcohol] results in increased abundance of [Particulate Matter co-treated with Polycyclic Aromatic Hydrocarbons]] which results in decreased expression of TMEM50B mRNA (PMID 29432896)
- [[the compound co-treated with 1-Butanol] results in increased abundance of [Particulate Matter co-treated with Polycyclic Aromatic Hydrocarbons]] which results in increased expression of TMEM54 mRNA (PMID 29432896)
- [[the compound co-treated with isobutyl alcohol] results in increased abundance of [Particulate Matter co-treated with Polycyclic Aromatic Hydrocarbons]] which results in increased expression of TMEM54 mRNA (PMID 29432896)
- [[the compound co-treated with Ethanol] results in increased abundance of [Particulate Matter co-treated with Polycyclic Aromatic Hydrocarbons]] which results in increased expression of TMEM79 mRNA (PMID 29432896)
- [the compound results in increased abundance of [Particulate Matter co-treated with Polycyclic Aromatic Hydrocarbons]] which results in increased expression of TMEM79 mRNA (PMID 29432896)
- [[the compound co-treated with isobutyl alcohol] results in increased abundance of [Particulate Matter co-treated with Polycyclic Aromatic Hydrocarbons]] which results in decreased expression of TMUB2 mRNA (PMID 29432896)
- [[the compound co-treated with 1-Butanol] results in increased abundance of [Particulate Matter co-treated with Polycyclic Aromatic Hydrocarbons]] which results in increased expression of TNC mRNA (PMID 29432896)
- [[the compound co-treated with isobutyl alcohol] results in increased abundance of [Particulate Matter co-treated with Polycyclic Aromatic Hydrocarbons]] which results in increased expression of TNC mRNA (PMID 29432896)
- [the compound results in increased abundance of [Particulate Matter co-treated with Polycyclic Aromatic Hydrocarbons]] which results in increased expression of TNC mRNA (PMID 29432896)
- [the compound results in increased abundance of [Particulate Matter co-treated with Polycyclic Aromatic Hydrocarbons]] which results in increased expression of TNFAIP1 mRNA (PMID 29432896)
- [[the compound co-treated with 1-Butanol] results in increased abundance of [Particulate Matter co-treated with Polycyclic Aromatic Hydrocarbons]] which results in increased expression of TNFAIP3 mRNA (PMID 29432896)
- [[the compound co-treated with Ethanol] results in increased abundance of [Particulate Matter co-treated with Polycyclic Aromatic Hydrocarbons]] which results in increased expression of TNFAIP3 mRNA (PMID 29432896)
- [[the compound co-treated with isobutyl alcohol] results in increased abundance of [Particulate Matter co-treated with Polycyclic Aromatic Hydrocarbons]] which results in increased expression of TNFAIP3 mRNA (PMID 29432896)
- [the compound results in increased abundance of [Particulate Matter co-treated with Polycyclic Aromatic Hydrocarbons]] which results in increased expression of TNFAIP3 mRNA (PMID 29432896)
- [[the compound co-treated with 1-Butanol] results in increased abundance of [Particulate Matter co-treated with Polycyclic Aromatic Hydrocarbons]] which results in decreased expression of TNFAIP8L3 mRNA (PMID 29432896)
- [[the compound co-treated with Ethanol] results in increased abundance of [Particulate Matter co-treated with Polycyclic Aromatic Hydrocarbons]] which results in decreased expression of TNFAIP8L3 mRNA (PMID 29432896)
- [[the compound co-treated with isobutyl alcohol] results in increased abundance of [Particulate Matter co-treated with Polycyclic Aromatic Hydrocarbons]] which results in decreased expression of TNFAIP8L3 mRNA (PMID 29432896)
- [the compound results in increased abundance of [Particulate Matter co-treated with Polycyclic Aromatic Hydrocarbons]] which results in decreased expression of TNFAIP8L3 mRNA (PMID 29432896)
- [[the compound co-treated with Ethanol] results in increased abundance of [Particulate Matter co-treated with Polycyclic Aromatic Hydrocarbons]] which results in increased expression of TNFRSF1A mRNA (PMID 29432896)
- [[the compound co-treated with 1-Butanol] results in increased abundance of [Particulate Matter co-treated with Polycyclic Aromatic Hydrocarbons]] which results in increased expression of TNFRSF6B mRNA (PMID 29432896)
- [[the compound co-treated with Ethanol] results in increased abundance of [Particulate Matter co-treated with Polycyclic Aromatic Hydrocarbons]] which results in increased expression of TNFRSF6B mRNA (PMID 29432896)
- [the compound results in increased abundance of [Particulate Matter co-treated with Polycyclic Aromatic Hydrocarbons]] which results in increased expression of TNFRSF6B mRNA (PMID 29432896)
- [[the compound co-treated with Ethanol] results in increased abundance of [Particulate Matter co-treated with Polycyclic Aromatic Hydrocarbons]] which results in increased expression of TNNI2 mRNA (PMID 29432896)
- [[the compound co-treated with 1-Butanol] results in increased abundance of [Particulate Matter co-treated with Polycyclic Aromatic Hydrocarbons]] which results in decreased expression of TNS3 mRNA (PMID 29432896)
- [[the compound co-treated with Ethanol] results in increased abundance of [Particulate Matter co-treated with Polycyclic Aromatic Hydrocarbons]] which results in decreased expression of TOMM6 mRNA (PMID 29432896)
- [[the compound co-treated with isobutyl alcohol] results in increased abundance of [Particulate Matter co-treated with Polycyclic Aromatic Hydrocarbons]] which results in decreased expression of TOMM6 mRNA (PMID 29432896)
- [the compound results in increased abundance of [Particulate Matter co-treated with Polycyclic Aromatic Hydrocarbons]] which results in decreased expression of TOMM6 mRNA (PMID 29432896)
- [[the compound co-treated with Ethanol] results in increased abundance of [Particulate Matter co-treated with Polycyclic Aromatic Hydrocarbons]] which results in decreased expression of TOMM7 mRNA (PMID 29432896)
- [[the compound co-treated with isobutyl alcohol] results in increased abundance of [Particulate Matter co-treated with Polycyclic Aromatic Hydrocarbons]] which results in decreased expression of TOMM7 mRNA (PMID 29432896)
- [[the compound co-treated with 1-Butanol] results in increased abundance of [Particulate Matter co-treated with Polycyclic Aromatic Hydrocarbons]] which results in increased expression of TOR1A mRNA (PMID 29432896)
- [[the compound co-treated with Ethanol] results in increased abundance of [Particulate Matter co-treated with Polycyclic Aromatic Hydrocarbons]] which results in decreased expression of TOX2 mRNA (PMID 29432896)
- [[the compound co-treated with 1-Butanol] results in increased abundance of [Particulate Matter co-treated with Polycyclic Aromatic Hydrocarbons]] which results in increased expression of TP63 mRNA (PMID 29432896)
- [[the compound co-treated with Ethanol] results in increased abundance of [Particulate Matter co-treated with Polycyclic Aromatic Hydrocarbons]] which results in increased expression of TP63 mRNA (PMID 29432896)
- [[the compound co-treated with isobutyl alcohol] results in increased abundance of [Particulate Matter co-treated with Polycyclic Aromatic Hydrocarbons]] which results in increased expression of TP63 mRNA (PMID 29432896)
- [the compound results in increased abundance of [Particulate Matter co-treated with Polycyclic Aromatic Hydrocarbons]] which results in increased expression of TP63 mRNA (PMID 29432896)
- [[the compound co-treated with 1-Butanol] results in increased abundance of [Particulate Matter co-treated with Polycyclic Aromatic Hydrocarbons]] which results in increased expression of TPD52L1 mRNA (PMID 29432896)
- [[the compound co-treated with Ethanol] results in increased abundance of [Particulate Matter co-treated with Polycyclic Aromatic Hydrocarbons]] which results in increased expression of TPD52L1 mRNA (PMID 29432896)
- [[the compound co-treated with isobutyl alcohol] results in increased abundance of [Particulate Matter co-treated with Polycyclic Aromatic Hydrocarbons]] which results in increased expression of TPD52L1 mRNA (PMID 29432896)
- [the compound results in increased abundance of [Particulate Matter co-treated with Polycyclic Aromatic Hydrocarbons]] which results in increased expression of TPD52L1 mRNA (PMID 29432896)
- [[the compound co-treated with isobutyl alcohol] results in increased abundance of [Particulate Matter co-treated with Polycyclic Aromatic Hydrocarbons]] which affects the expression of TPD52L2 mRNA (PMID 29432896)
- [the compound results in increased abundance of [Particulate Matter co-treated with Polycyclic Aromatic Hydrocarbons]] which results in decreased expression of TPM3 mRNA (PMID 29432896)
- [[the compound co-treated with isobutyl alcohol] results in increased abundance of [Particulate Matter co-treated with Polycyclic Aromatic Hydrocarbons]] which results in increased expression of TPM3P8 mRNA (PMID 29432896)
- [[the compound co-treated with 1-Butanol] results in increased abundance of [Particulate Matter co-treated with Polycyclic Aromatic Hydrocarbons]] which results in increased expression of TPM4 mRNA (PMID 29432896)
- [the compound results in increased abundance of [Particulate Matter co-treated with Polycyclic Aromatic Hydrocarbons]] which results in decreased expression of TPRKB mRNA (PMID 29432896)
- [[the compound co-treated with 1-Butanol] results in increased abundance of [Particulate Matter co-treated with Polycyclic Aromatic Hydrocarbons]] which results in increased expression of TRAK1 mRNA (PMID 29432896)

Compound: Gasoline (MeSH D005742)
